Caption: The twin cycle hypothesis of the aetiology of T2DM. Liver cycle: Prolonged exposure of excess calorie intake under pre-existed muscle insulin resistance will divert energy storage from glycogen storage into adipose tissues through activating de-novo lipogenesis (DNL) pathway. When the maximum subcutaneous fat storage capacity is reached or fat storage within the adipocytes is impaired, the plasma triglycerides level will rise and diverted into the liver. Toxic lipid intermediates from triglycerides and fatty acids metabolism will cause hepatic insulin resistance, which leads to elevated levels of fasting insulin to compensate for insulin resistance. High insulin levels will enhance DNL and enforce the liver cycle. Pancreas cycle: Excess fat accumulation within the liver leads to elevation in hepatic VLDL-TG export to other tissues. This will increase exposure of the pancreas to high triglyceride concentrations, which increase fatty acids uptake and storage within the pancreatic tissues initiating the pancreas cycle. A long-term exposure of fatty acids and related toxic metabolites including high glucose would lead to impairment in β-cell function. β-cell will overcome this stress in early years during diabetes onset by secreting more insulin. However, when 50–60% of β-cell became dysfunctional, β-cell fail to maintain normal blood glucose and T2DM will emerge. High glycaemia associated with high fasting insulinaemia will drive more DNL which will enforce both the liver and pancreas cycles. Adapted with permission from []. T2DM, type 2 diabetes; VLDL-TG, very low-density lipoprotein triglycerides.
Paper: Pathogenesis and remission of type 2 diabetes: what has the twin cycle hypothesis taught us?. Ahmad Al-Mrabeh. Cardiovasc Endocrinol Metab. 2020 Dec;9(4):132-142. PMC7673778, F1
Pathway figure: Twin cycle hypothesis of the aetiology of T2DM
